Target: CUL1+FBXW7+SKP1
Organism: Homo sapiens
Identifier: complex of P63208_Q13616_Q969H0

Regulation collected from pathway and interaction resources:
1. CDC34 (Ubiquitin-conjugating enzyme E2 R1) activates CUL1+FBXW7+SKP1 [SIGNOR; PMID 25425648]
2. FBXO7 (F-box only protein 7) activates CUL1+FBXW7+SKP1 [SIGNOR; PMID 15145941]

Intercellular roles and location: intracellular